# down-regulator of invasive growth 2
KEGG ortholog K11242
Symbol: DIG2

Pathways
MAPK signaling pathway - yeast (map04011)

Genes in model organisms
Saccharomyces cerevisiae (budding yeast): DIG2
